Curated chemical-gene interactions, Comparative Toxicogenomics Database
Organism: Danio rerio

The compound results in increased expression of mRNA:
- adra2b, adrb2a, ar, ctnnb1, cxcl8a, cyp24a1, cyp26a1, cyp3a65, dap3, dhrs3a, egfra, esr1, esr2a, esr2b, fus, hdac3, hnf4a, hoxb1b, hoxb5b, hpse, lpla, ncoa1, ncoa2, ncoa3, ncoa4, ncor1, ncor2, nr1i2, nr3c2, pa2g4a, pa2g4b, pgr, pou1f1, pparab, pparg, ppargc1a, ppargc1b, rarab, rela, rxrbb, rxrga, rxrgb, ryr1a, ryr1b, ryr2a, ryr2b, tgfb1a, thraa, ube2ib, ugt1a1, vtg1, vtg2, vtg4 (PMID 27776230)
- gap43 (PMID 30612050)
- gfap (PMID 27018022)

The compound results in decreased expression of mRNA:
- hoxb5a, hsp90ab1, rxraa (PMID 27776230)
- mbpa, shha, syn2a (PMID 27018022)
- gfap, tuba1b (PMID 30612050)

The compound results in decreased expression of protein:
- syn2a (PMID 30612050)

The compound binds to protein:
- tp53 (PMID 24411723)

Effects on cell and tissue processes:
- the compound affects embryo development, in Spine (PMID 27776230)
- the compound affects gastrulation, in Embryo, Nonmammalian (PMID 27776230)
- the compound results in decreased larval locomotory behavior, in Body Regions (PMID 30612050)
- the compound affects swimming behavior (PMID 27018022)

Compound: tris(chloroethyl)phosphate (MeSH C031324)
